Conversion from APC/C:Cdc20 to APC/C:Cdh1 in late anaphase

Organism: Homo sapiens
Source: Reactome R-HSA-176407; GO: anaphase-promoting complex-dependent catabolic process (GO:0031145)

The activity of the APC/C must be appropriately regulated during the cell cycle to ensure the timely degradation of its substrates. Of particular importance is the conversion from APC/C:Cdc20 to APC/C:Cdh1 in late anaphase. Phosphorylation of both the APC/C complex and Cdh1 regulate this conversion. During mitosis, several APC/C subunits are phosphorylated increasing the activity of APC/C:Cdc20. However, phosphorylation of Cdh1 by mitotic Cyclin:Cdk complexes prevents it from activating the APC/C. Dephosphorylation of Cdh1 in late anaphase by Cdc14a results in the activation of APC/C:Cdh1 (reviewed in Castro et al, 2005).
PMID: 15678131

Part of: APC/C-mediated degradation of cell cycle proteins

Steps in order:

(1) Dephosphorylation of phospho-Cdh1
Inputs: p-FZR1 + H2O
Outputs: PPi + FZR1
Takes place in: cytosol
Catalyst: phospho-Cdh1 phosphatase, phosphoprotein phosphatase activity (EC 3.1.3.55)
Phosphorylation by mitotic kinases is believed to alter the conformation of Cdh1 preventing it from associating with the APC/C. Cdc14 is thought to contribute to the dephosphorylation of Cdh1 in late mitosis. Dephosphorylated Cdh1 then associates with and activates the APC/C.
Where:
  p-FZR1: with phosphorylated residue
  phospho-Cdh1 phosphatase = any of CDC14A
PMID: 11598127
Follows, from another pathway: Phosphorylation of Cdh1 by Cyclin A:Cdk2 (in Regulation of APC/C activators between G1/S and early anaphase); Phosphorylation of Cdh1 by Cyclin B1:Cdc2 (in Regulation of APC/C activators between G1/S and early anaphase)
Next: step 3

(2) Dissociation of Cdc20 from APC/C complex
Inputs: CDC20:p-APC/C
Outputs: CDC20 + phosphorylated anaphase promoting complex (APC/C)
Takes place in: cytosol
In late mitosis, Cdc20 dissociates from the APC/C and is replaced by the activator Cdh1 (Ballabeni et al. 2011).
Where:
  CDC20:p-APC/C = complex of CDC20, phosphorylated anaphase promoting complex (APC/C)
  phosphorylated anaphase promoting complex (APC/C) = complex of UBE2C, UBE2S, ANAPC4, ANAPC10, ANAPC16, CDC16, UBE2D1, ANAPC15, ANAPC2, ANAPC1, UBE2E1, ANAPC7, CDC27, CDC23, Cdc26, ANAPC11, ANAPC5
PMID: 22084091
Follows, from another pathway: Degradation of multiubiquitinated Securin (in Separation of Sister Chromatids); Activation of APC/C:Cdc20 by dissociation of Cdc20:phospho-APC/C from Cdc20:phospho-APC/C:Mad2:Bub3:BubR1 (in APC/C:Cdc20 mediated degradation of mitotic proteins); Degradation of multiubiquitinated Cyclin B (in APC/C:Cdc20 mediated degradation of Cyclin B)
Next: step 3

(3) Association of Cdh1 with the APC/C
Inputs: phosphorylated anaphase promoting complex (APC/C) + FZR1
Outputs: phospho-APC/C:Cdh1 complex
Takes place in: cytosol
Following its dephosphorylation in late mitosis, Cdh1 replaces Cdc20 as the APC/C activator.
Where:
  phospho-APC/C:Cdh1 complex = complex of phosphorylated anaphase promoting complex (APC/C), FZR1
PMID: 10793135
Leads on, in another pathway, to: Association of cell cycle proteins with the APC/C:Cdh1 complex (in APC/C:Cdh1 mediated degradation of Cdc20 and other APC/C:Cdh1 targeted proteins in late mitosis/early G1)

Members (20): ANAPC1, ANAPC10, ANAPC11, ANAPC15, ANAPC16, ANAPC2, ANAPC4, ANAPC5, ANAPC7, CDC14A, CDC16, CDC20, CDC23, CDC26, CDC27, FZR1, UBE2C, UBE2D1, UBE2E1, UBE2S